Drug: Amosulalol hydrochloride (JP18)
KEGG drug D01469
Also called: Lowgan (TN)

## Properties
  Formula: C18H24N2O5S. HCl
  Exact mass: 416.1173
  Mol weight: 416.92

## Efficacy
  Antihypertansive, alpha1/beta-Adrenergic receptor antagonist

## Targets
  ADRA1
  ADRB1
  ADRB2

## Pathways of the targets
  Calcium signaling pathway (hsa04020)
  cGMP-PKG signaling pathway (hsa04022)
  cAMP signaling pathway (hsa04024)
  Neuroactive ligand-receptor interaction (hsa04080)
  Adrenergic signaling in cardiomyocytes (hsa04261)
  Vascular smooth muscle contraction (hsa04270)

## Class
  Cardiovascular agent
  DG01466  Adrenergic receptor antagonist
  DG03180  alpha1 and beta-Adrenergic receptor antagonist
  DG03231  Antihypertensive
  DG03180  alpha1 and beta-Adrenergic receptor antagonist

## Classification
  Therapeutic category of drugs in Japan > 2  Agents affecting individual organs > 21  Cardiovascular agents > 214  Antihypertensives > 2149  Others
  Drug groups > Cardiovascular agent > DG01466  Adrenergic receptor antagonist > DG03180  alpha1 and beta-Adrenergic receptor antagonist > DG01302  Amosulalol
  Drug groups > Cardiovascular agent > DG03231  Antihypertensive > DG03180  alpha1 and beta-Adrenergic receptor antagonist > DG01302  Amosulalol
  Drug classes > Cardiovascular agent > DG03231  Antihypertensive
  Target-based classification of drugs > G Protein-coupled receptors > Rhodopsin family > Adrenaline > ADRA1
  Target-based classification of drugs > G Protein-coupled receptors > Rhodopsin family > Adrenaline > ADRB1
  Target-based classification of drugs > G Protein-coupled receptors > Rhodopsin family > Adrenaline > ADRB2
  Drugs listed in the Japanese Pharmacopoeia > Chemicals

## Comment
  Therapeutic category: 2149
  Chemical structure group: DG01302
  Product (DG01302): D01469<JP>

## Cross-references
  CAS: 93633-92-2
  PubChem: 7848532
  LigandBox: D01469
